Organism: Homo sapiens

Regulation collected from pathway and interaction resources:
- RB1 (Retinoblastoma-associated protein) inhibits [this gene product] [HPRD, Lit-BM-17, SIGNOR, SPIKE; PMID 9256431, 16713569]
- RAB2A (Ras-related protein Rab-2A) activates [this gene product] [SIGNOR; PMID 25473115]
- AR (Androgen receptor) regulates transcription of [this gene product] [HTRIdb; PMID 20610535]
- Binding partners, no direction known: ARNT [BioGRID, HINT, HPRD; PMID 23240775, 15485806, 19324882, 21512126]

Intercellular roles and location: intracellular

Target: TRIP11
Identifier: Q15643
Protein name: Thyroid receptor-interacting protein 11